A KEGG ortholog group

[Reactions catalysed]
* UTP + N-Acetyl-alpha-D-glucosamine 1-phosphate <=> Diphosphate + UDP-N-acetyl-alpha-D-glucosamine (R00416)
* dTTP + D-Glucose 1-phosphate <=> Diphosphate + dTDP-glucose (R02328)
* Acetyl-CoA + alpha-D-Glucosamine 1-phosphate <=> CoA + N-Acetyl-alpha-D-glucosamine 1-phosphate (R05332)
* UTP + N-Acetyl-alpha-D-galactosamine 1-phosphate <=> Diphosphate + UDP-N-acetyl-D-galactosamine (R10183)
* Acetyl-CoA + alpha-D-Galactosamine 1-phosphate <=> CoA + N-Acetyl-alpha-D-galactosamine 1-phosphate (R12242)

[Pathways]
* Amino sugar and nucleotide sugar metabolism (map00520)
* Streptomycin biosynthesis (map00521)
* Polyketide sugar unit biosynthesis (map00523)
* Acarbose and validamycin biosynthesis (map00525)
* O-Antigen nucleotide sugar biosynthesis (map00541)
* Metabolic pathways (map01100)
* Biosynthesis of secondary metabolites (map01110)
* Biosynthesis of nucleotide sugars (map01250)

[Modules]
* UDP-GlcNAc biosynthesis, prokaryotes, Fru-6P => UDP-GlcNAc (M00909)
* UDP-GalNAc biosynthesis, Fru-6P => UDP-GalNAc (M01002)

[Functional classification]
* Enzymes > 2. Transferases > 2.3  Acyltransferases > 2.3.1  Transferring groups other than aminoacyl groups > 2.3.1.157  glucosamine-1-phosphate N-acetyltransferase
* Enzymes > 2. Transferases > 2.3  Acyltransferases > 2.3.1  Transferring groups other than aminoacyl groups > 2.3.1.276  galactosamine-1-phosphate N-acetyltransferase
* Enzymes > 2. Transferases > 2.7  Transferring phosphorus-containing groups > 2.7.7  Nucleotidyltransferases > 2.7.7.23  UDP-N-acetylglucosamine diphosphorylase
* Enzymes > 2. Transferases > 2.7  Transferring phosphorus-containing groups > 2.7.7  Nucleotidyltransferases > 2.7.7.24  glucose-1-phosphate thymidylyltransferase
* Enzymes > 2. Transferases > 2.7  Transferring phosphorus-containing groups > 2.7.7  Nucleotidyltransferases > 2.7.7.83  UDP-N-acetylgalactosamine diphosphorylase

This ortholog is UDP-N-acetylglucosamine diphosphorylase / glucose-1-phosphate thymidylyltransferase / UDP-N-acetylgalactosamine diphosphorylase / glucosamine-1-phosphate N-acetyltransferase / galactosamine-1-phosphate N-acetyltransferase.
KEGG ortholog K23144
EC: 2.7.7.23, 2.7.7.24, 2.7.7.83, 2.3.1.157, 2.3.1.276

[Cross-references]
* COG: COG1208
* GO: 0003977 0008879 0052630 0019134

[References]
* Dadashipour M et al. Identification of a Direct Biosynthetic Pathway for UDP-N-Acetylgalactosamine from Glucosamine-6-Phosphate in Thermophilic Crenarchaeon Sulfolobus tokodaii. J Bacteriol 200:e00048-18 (2018) doi:10.1128/JB.00048-18
* Zhang Z et al. Identification of novel acetyltransferase activity on the thermostable protein ST0452 from Sulfolobus tokodaii strain 7. J Bacteriol 192:3287-93 (2010) doi:10.1128/JB.01683-09
* Namboori SC and Graham DE. Acetamido sugar biosynthesis in the Euryarchaea. J Bacteriol 190:2987-96 (2008) doi:10.1128/JB.01970-07
